MNXR132026: reaction in the MetaNetX namespace

Reaction: pool (MNXM162314) = Apaf-1-Caspase-9 cleaved complex (MNXM162930)
Not balanced or not checked.
Compounds:
- pool (MNXM162314; sabiorkM:26534)
- Apaf-1-Caspase-9 cleaved complex (MNXM162930; sabiorkM:28796)

The same reaction in each source database:
- SABIO-RK 13411: Apaf-1-Caspase-9 cleaved complex = pool
